# NIPSNAP2
Organism: Homo sapiens
Identifier: O75323
Protein name: Protein NipSnap homolog 2

Regulation collected from pathway and interaction resources:
1. ESR2 (Estrogen receptor beta) induces transcription of NIPSNAP2 [HTRI, HTRIdb, ReMap, DoRothEA confidence B; PMID 20034404]
2. hsa-miR-373-3p targets the mRNA of NIPSNAP2 [miRecords; PMID 15685193]
3. Small molecules without a cited paper, each acts on NIPSNAP2: 119182, 3657, 60750, 657237 [CancerDrugsDB]
4. Binding partners, no direction known: GABARAPL1 [SPIKE; PMID 20562859]; GABARAPL2 [HINT, IntAct, SPIKE; PMID 17353931, 20562859, 17145710]; MAP1LC3B [SPIKE; PMID 20562859]

Intercellular roles and location: intracellular